Curated chemical-gene interactions, Comparative Toxicogenomics Database
Organism: Gallus gallus

The compound results in decreased expression of mRNA:
- ID1, ID3, ID4 (PMID 18325989)

The compound results in increased expression of mRNA:
- ID2 (PMID 18325989)

Interactions in context:
- the compound promotes the reaction [FSHB protein results in increased secretion of Progesterone] (PMID 16837613)
- [FSL-1 lipoprotein, synthetic co-treated with the compound] results in increased expression of TLR1 mRNA (PMID 23405061)
- [Lipopolysaccharides co-treated with the compound] results in increased expression of TLR1 mRNA (PMID 23405061)
- [the compound co-treated with Pam(3)CSK(4) peptide] results in increased expression of TLR1 mRNA (PMID 23405061)
- [Lipopolysaccharides co-treated with the compound] results in increased expression of TLR2 mRNA (PMID 23405061)
- the compound inhibits the reaction [FSL-1 lipoprotein, synthetic results in increased expression of TLR2 mRNA] (PMID 23405061)
- [CPG-oligonucleotide co-treated with the compound] results in increased expression of TLR21 mRNA (PMID 23405061)
- [Lipopolysaccharides co-treated with the compound] results in increased expression of TLR21 mRNA (PMID 23405061)
- [FSL-1 lipoprotein, synthetic co-treated with the compound] results in increased expression of TLR2A mRNA (PMID 23405061)
- [Lipopolysaccharides co-treated with the compound] results in increased expression of TLR2A mRNA (PMID 23405061)
- [Lipopolysaccharides co-treated with the compound] results in increased expression of TLR3 mRNA (PMID 23405061)
- [Lipopolysaccharides co-treated with the compound] results in increased expression of TLR5 mRNA (PMID 23405061)
- [Lipopolysaccharides co-treated with the compound] results in increased expression of TLR6 mRNA (PMID 23405061)
- the compound inhibits the reaction [FSL-1 lipoprotein, synthetic results in increased expression of TLR6 mRNA] (PMID 23405061)
- [Lipopolysaccharides co-treated with the compound] results in increased expression of TLR7 mRNA (PMID 23405061)
- [resiquimod co-treated with the compound] results in increased expression of TLR7 mRNA (PMID 23405061)

Effects on cell and tissue processes:
- the compound results in increased negative regulation of ERK1 and ERK2 cascade, in Granulocytes (PMID 35508807)
- the compound inhibits the reaction [cyclopiazonic acid results in increased neutrophic extracellular trap formation], in Granulocytes (PMID 35508807)

Compound: U 0126 (MeSH C113580)
